Organism: Campylobacter jejuni subsp. jejuni serotype O:2 (strain ATCC 700819 / NCTC 11168)

Sub-pathway: D-alanine from L-alanine
Step 1 of 1: Alanine racemase, gene alr (Cj0905c), UniProt Q9PP26, EC 5.1.1.1
  L-alanine = D-alanine [RHEA:20249]
  Cofactors: pyridoxal 5'-phosphate
  Evidence for the pathway: by sequence model

Pathway: D-alanine biosynthesis (amino-acid biosynthesis) in Campylobacter jejuni subsp. jejuni serotype O:2 (strain ATCC 700819 / NCTC 11168).
